One subsystem of yeast-GEM, a genome-scale metabolic model of Saccharomyces cerevisiae S288C, version 9.1.1: 2 reactions.

reaction | equation | compartment | EC | gene rule | PMID
alkaline phosphatase | H2O + cysteamine S-phosphate -> phosphate + cysteamine | cytoplasm | 3.1.3.- | - | -
Cysteamine:oxygen oxidoreductase | oxygen + cysteamine -> H+ + hypotaurine | cytoplasm | 1.13.11.19 | - | -

Subsystem: Taurine and hypotaurine metabolism